(2E6E,10E,14E,18E,22E)-lycopahexaene (cpd35427) in ModelSEED biochemistry

formula C40H70, charge 0, mass 550.993; SMILES CC(C)=CCC/C(C)=C/CC/C(C)=C/CC/C(C)=C/CC/C=C(\C)CC/C=C(\C)CCC[C@H](C)CCCC(C)C; InChIKey KMHKIEPZTSCFEX-UBAVNZOLSA-N

MetaCyc CPD-20661

Formed in:
- 2 Donor-H2 + lycopaoctaene <=> 2 Acceptor + (2E6E,10E,14E,18E,22E)-lycopahexaene (rxn46290)
Consumed in:
- Donor-H2 + (2E6E,10E,14E,18E,22E)-lycopahexaene <=> Acceptor + (2E,6E,10E,14E,18E)-lycopapentaene (rxn41054)